Relations of Homo sapiens NMUR1 in Comparative Toxicogenomics Database, through Pathway Commons
This database curates links between chemicals and genes. Its gene-to-gene pairs are inferred by rule, often only because both genes are linked to the same chemical, so the cited papers may not show a direct effect.

NMUR1 is affected by 12-methyltetradecanoic acid; 2,3,7,8-tetrachlorodibenzodioxine [PMID 21296121, 27913140]; CGP 52608 [PMID 28238834]; S-(1,2-dichlorovinyl)-L-cysteine [PMID 35811015]; aldehyde [PMID 25014914]; benzo[a]pyrene [PMID 27901495]; butanal [PMID 26079696]; lead(0) [PMID 31636367]; lipopolysaccharide [PMID 35811015]; paracetamol [PMID 26690555]; pentanal [PMID 26079696]; propanal [PMID 26079696]; quercitrin [PMID 25193878]; valproic acid [PMID 29154799].
NMUR1 is in a complex with RORA.